acetyl-CoA carboxylase carboxyl transferase subunit alpha
KEGG ortholog K01962
Symbol: accA
EC: 6.4.1.2, 2.1.3.15

Reactions catalysed
- ATP + Acetyl-CoA + HCO3- <=> ADP + Orthophosphate + Malonyl-CoA (R00742)
- Acetyl-CoA + Carboxybiotin-carboxyl-carrier protein <=> Malonyl-CoA + Holo-[carboxylase] (R04386)

Pathways
- Fatty acid biosynthesis (map00061)
- Pyruvate metabolism (map00620)
- Propanoate metabolism (map00640)
- Carbon fixation pathways in prokaryotes (map00720)
- Metabolic pathways (map01100)
- Biosynthesis of secondary metabolites (map01110)
- Microbial metabolism in diverse environments (map01120)
- Carbon metabolism (map01200)
- Fatty acid metabolism (map01212)

Modules
- Fatty acid biosynthesis, initiation (M00082)
- 3-Hydroxypropionate bi-cycle (M00376)

Functional classification
- Enzymes > 2. Transferases > 2.1  Transferring one-carbon groups > 2.1.3  Carboxy- and carbamoyltransferases > 2.1.3.15  acetyl-CoA carboxytransferase
- Enzymes > 6. Ligases > 6.4  Forming carbon-carbon bonds > 6.4.1  Ligases that form carbon-carbon bonds (only sub-subclass identified to date) > 6.4.1.2  acetyl-CoA carboxylase

Genes in model organisms
- Arabidopsis thaliana (thale cress): CAC3
- Escherichia coli K-12 MG1655: accA
- Bacillus subtilis subsp. subtilis 168: accA
- Pseudomonas aeruginosa PAO1: accA
- Synechocystis sp. PCC 6803: accA

Cross-references
- COG: COG0825
- GO: 0003989

References
- Bilder P et al. The structure of the carboxyltransferase component of acetyl-coA carboxylase reveals a zinc-binding motif unique to the bacterial enzyme. Biochemistry 45:1712-22 (2006) doi:10.1021/bi0520479
